STE24 (SGD:S000003878)
Organism: Saccharomyces cerevisiae S288C
Type: Gene Ontology causal activity model

Annotated activities:
- STE24 has metalloendopeptidase activity [direct assay: PMID 27129777]
- STE24 has metalloendopeptidase activity; input MFA1 [direct assay: PMID 11581258]
- STE24 acts in protein processing [direct assay: PMID 27129777]
- STE24 acts in negative regulation of post-translational protein targeting to membrane, translocation [mutant phenotype: PMID 32513868]
- STE24 acts in ERAD pathway (part of post-translational protein targeting to membrane, translocation) [mutant phenotype: PMID 26771486]
- STE24 acts in CAAX-box protein processing (input MFA1) [mutant phenotype: PMID 9065405]
- STE24 acts in peptide pheromone maturation (input MFA1) [direct assay: PMID 11581258]
- STE24 has zinc ion binding [automatically integrated combinatorial: PMID 30358795]
Other statements:
- STE24 (located in endoplasmic reticulum membrane) [direct assay: PMID 11581258]
- STE24 (located in endoplasmic reticulum) [high throughput direct assay: PMID 26928762]
- STE24 (located in mitochondrial outer membrane) [high throughput direct assay: PMID 16407407]
- STE24 (located in nuclear inner membrane) [mutant phenotype: PMID 18923140]